A drug group

Class:
  Antineoplastic
  DG02018  Antimetabolite
  DG01958  Nucleic acid derivative, antineoplastic
  DG01439  Arabinofuranosyl type antineoplastic

This drug group is Fludarabine.
KEGG drug group DG00685

Members:
  D07966  Fludarabine (INN)
  D01907  Fludarabine phosphate (JAN/USP)  <JP/US>

Comment:
  ATC code: L01BB05
